Relations of Homo sapiens AACS in Comparative Toxicogenomics Database, through Pathway Commons

AACS is affected by 4,4'-sulfonyldiphenol [PMID 31601247, 34186270]; Bisphenol B [PMID 34186270]; bisphenol A [PMID 34186270, 37567409]; bisphenol F [PMID 31601247, 34186270]; cadmium atom [PMID 35301059, 37325564]; carbamazepine [PMID 25979313]; cisplatin [PMID 27594783]; cyclosporin A [PMID 20106945]; fulvestrant [PMID 31601247]; isotretinoin [PMID 20436886]; ivermectin [PMID 32959892]; nickel atom [PMID 25583101]; paracetamol [PMID 29067470]; sunitinib [PMID 31533062]; urethane [PMID 28818685]; valproic acid [PMID 17292431, 25064622, 25979313, 29154799].